# UROS deficiency in heme biosynthesis
KEGG network element N00606, Homo sapiens
Type: Variant

[Definition]
Gly -- ALAS1/2 >> ALAD >> HMBS >> UROS*

[Steps]
1. Gly (Glycine) is processed by ALAS1/2 (ALAS1, ALAS2), then ALAD, then HMBS.
2. The mutant UROS* fails to act on the product of HMBS.

[Variants]
7390v1 (UROS*)  UROS deficiency

[Metabolites]
Glycine (C00037)

[Genes]
ALAS1; 5'-aminolevulinate synthase 1 (GeneID 211)
ALAS2; 5'-aminolevulinate synthase 2 (GeneID 212)
ALAD; aminolevulinate dehydratase (GeneID 210)
HMBS; hydroxymethylbilane synthase (GeneID 3145)
UROS; uroporphyrinogen III synthase (GeneID 7390)

[Network maps]
Heme biosynthesis (nt06011)

[Pathways]
Porphyrin and chlorophyll metabolism (hsa00860)

[Diseases]
Porphyria (H01763)
Erythropoietic porphyria (H00201)

[References]
Warner CA et al. Congenital erythropoietic porphyria: identification and expression of exonic mutations in the uroporphyrinogen III synthase gene. J Clin Invest 89:693-700 (1992) PMID:1737856
